bisphenol A (part 14 of 39)
Homo sapiens, Comparative Toxicogenomics Database, MeSH C006780

- bisphenol A promotes the reaction [ITIH5 protein binds to ESR1 protein] (PMID 27156127)
- bisphenol A promotes the reaction [KIFC1 protein binds to ESR1 protein] (PMID 27156127)
- bisphenol A promotes the reaction [KRT72 protein binds to ESR1 protein] (PMID 27156127)
- bisphenol A promotes the reaction [KRT85 protein binds to ESR1 protein] (PMID 27156127)
- bisphenol A promotes the reaction [LANCL1 protein binds to ESR1 protein] (PMID 27156127)
- bisphenol A promotes the reaction [LDHA protein binds to ESR1 protein] (PMID 37080528)
- bisphenol A promotes the reaction [MED25 protein binds to ESR1 protein] (PMID 27273787)
- bisphenol A promotes the reaction [MYBPH protein binds to ESR1 protein] (PMID 27156127)
- bisphenol A promotes the reaction [MYZAP protein binds to ESR1 protein] (PMID 27156127)
- bisphenol A promotes the reaction [NAPA protein binds to ESR1 protein] (PMID 27156127)
- bisphenol A promotes the reaction [NCOA1 protein binds to ESR1 protein] (PMID 27156127)
- bisphenol A promotes the reaction [NME1 protein binds to ESR1 protein] (PMID 27156127)
- bisphenol A promotes the reaction [NOTCH2NLA protein binds to ESR1 protein] (PMID 27156127)
- bisphenol A promotes the reaction [NOTCH2 protein binds to ESR1 protein] (PMID 27156127)
- bisphenol A promotes the reaction [PARK7 protein binds to ESR1 protein] (PMID 27156127)
- bisphenol A promotes the reaction [POR protein binds to ESR1 protein] (PMID 27156127)
- bisphenol A promotes the reaction [PPP1CC protein binds to ESR1 protein] (PMID 27156127)
- bisphenol A promotes the reaction [RAB11FIP1 protein binds to ESR1 protein] (PMID 27156127)
- bisphenol A promotes the reaction [RAB39B protein binds to ESR1 protein] (PMID 27156127)
- bisphenol A promotes the reaction [SP140L protein binds to ESR1 protein] (PMID 27156127)
- bisphenol A promotes the reaction [TMEM205 protein binds to ESR1 protein] (PMID 27156127)
- bisphenol A promotes the reaction [TMOD2 protein binds to ESR1 protein] (PMID 27156127)
- bisphenol A promotes the reaction [TUBA8 protein binds to ESR1 protein] (PMID 27156127)
- bisphenol A results in increased activity of and affects the localization of ESR1 protein (PMID 21256200)
- bisphenol A results in increased activity of and results in increased localization of ESR1 protein (PMID 14754635)
- bisphenol A results in increased activity of [ESR1 protein co-treated with ESR2 protein] (PMID 22507746)
- [bisphenol A results in increased activity of ESR1 protein] which results in decreased expression of GABRP mRNA (PMID 22403704)
- [bisphenol A results in increased activity of ESR1 protein] which results in decreased expression of GSN mRNA (PMID 22403704)
- [bisphenol A results in increased activity of ESR1 protein] which results in increased expression of PGR mRNA (PMID 22403704)
- [bisphenol A results in increased activity of ESR1 protein] which results in increased expression of SERPINB5 mRNA (PMID 22403704)
- [bisphenol A results in increased activity of ESR1 protein] which results in increased expression of TFF1 mRNA (PMID 14754635, 22403704)
- bisphenol A results in increased phosphorylation of and results in decreased methylation of ESR1 protein (PMID 37315367)
- bisphenol A results in increased phosphorylation of and results in increased activity of and results in increased degradation of ESR1 protein (PMID 24586459)
- [bisphenol A results in increased phosphorylation of and results in increased activity of ESR1 protein] which results in increased expression of PGR mRNA (PMID 24586459)
- [bisphenol A results in increased phosphorylation of and results in increased activity of ESR1 protein] which results in increased expression of PSEN2 mRNA (PMID 24586459)
- [bisphenol B co-treated with bisphenol A] results in increased expression of ESR1 protein (PMID 38133387)
- [bisphenol E co-treated with bisphenol A] results in increased expression of ESR1 protein (PMID 38133387)
- [bisphenol Z co-treated with bisphenol A] results in increased expression of ESR1 protein (PMID 38133387)
- Curcumin inhibits the reaction [bisphenol A results in increased expression of ESR1 protein] (PMID 23222814)
- daidzein inhibits the reaction [bisphenol A results in decreased expression of ESR1 mRNA] (PMID 32963737)
- ESR1 affects the susceptibility to bisphenol A (PMID 22307313)
- ESR1 mRNA affects the susceptibility to bisphenol A (PMID 19492024)
- ESR1 protein affects the reaction [bisphenol A affects the expression of MIR21 mRNA] (PMID 22403704)
- ESR1 protein affects the reaction [bisphenol A results in decreased expression of ETFB mRNA] (PMID 15223131)
- ESR1 protein affects the reaction [bisphenol A results in decreased expression of PTPRO mRNA] (PMID 15223131)
- ESR1 protein affects the reaction [bisphenol A results in decreased expression of SEC16A mRNA] (PMID 15223131)
- ESR1 protein affects the reaction [bisphenol A results in increased expression of GRB2 protein] (PMID 30615907)
- ESR1 protein affects the reaction [bisphenol A results in increased expression of GREB1 mRNA] (PMID 23384675)
- ESR1 protein affects the reaction [bisphenol A results in increased expression of HOXC6 mRNA] (PMID 25725483)
- ESR1 protein affects the reaction [bisphenol A results in increased expression of HSP90AB1 mRNA] (PMID 15223131)
- ESR1 protein affects the reaction [bisphenol A results in increased expression of KDM2A protein] (PMID 37315367)
- ESR1 protein affects the reaction [bisphenol A results in increased expression of PGR mRNA] (PMID 23384675)
- ESR1 protein affects the reaction [bisphenol A results in increased expression of PIP5K1A mRNA] (PMID 15223131)
- ESR1 protein affects the reaction [bisphenol A results in increased expression of PRSS23 mRNA] (PMID 23384675)
- ESR1 protein affects the reaction [bisphenol A results in increased expression of SOS1 protein] (PMID 30615907)
- ESR1 protein affects the reaction [bisphenol A results in increased expression of TFF1 mRNA] (PMID 23384675)
- ESR1 protein affects the reaction [bisphenol A results in increased phosphorylation of MAPK1 protein] (PMID 30615907)
- ESR1 protein affects the reaction [bisphenol A results in increased phosphorylation of MAPK3 protein] (PMID 30615907)
- ESR1 protein affects the reaction [bisphenol A results in increased phosphorylation of SRC protein] (PMID 30615907)
- ESR1 protein affects the susceptibility to bisphenol A (PMID 33419253)
- ESR1 protein binds to bisphenol A (PMID 19303279)
- ESR1 protein inhibits the reaction [bisphenol A analog results in increased expression of GREB1 mRNA] (PMID 23384675)
- ESR1 protein inhibits the reaction [bisphenol A analog results in increased expression of PGR mRNA] (PMID 23384675)
- ESR1 protein inhibits the reaction [bisphenol A analog results in increased expression of PRSS23 mRNA] (PMID 23384675)
- ESR1 protein inhibits the reaction [bisphenol A analog results in increased expression of TFF1 mRNA] (PMID 23384675)
- ESR1 protein promotes the reaction [bisphenol A results in decreased abundance of 5-hydroxymethylcytosine] (PMID 32105160)
- ESR1 protein promotes the reaction [bisphenol A results in increased expression of HOTAIR mRNA] (PMID 24533973)
- ESR1 protein promotes the reaction [bisphenol A results in increased methylation of TET2 promoter] (PMID 32105160)
- [Estradiol co-treated with bisphenol A] results in increased expression of ESR1 mRNA (PMID 29783106)
- Estradiol inhibits the reaction [Tamoxifen inhibits the reaction [bisphenol A results in decreased expression of ESR1 protein]] (PMID 31681507)
- Fulvestrant inhibits the reaction [bisphenol A results in decreased methylation of ESR1 gene] (PMID 34537452)
- Fulvestrant inhibits the reaction [bisphenol A results in increased activity of ESR1 protein] (PMID 22403704, 31388671)
- Fulvestrant inhibits the reaction [bisphenol A results in increased expression of ESR1 mRNA] (PMID 23810794, 28882636, 34537452)
- Fulvestrant inhibits the reaction [bisphenol A results in increased expression of ESR1 protein] (PMID 28882636, 34537452)
- Fulvestrant inhibits the reaction [bisphenol A results in increased phosphorylation of ESR1 protein] (PMID 25534675)
- Genistein inhibits the reaction [bisphenol A results in increased expression of ESR1 mRNA] (PMID 23933164)
- Genistein inhibits the reaction [bisphenol A results in increased expression of ESR1 protein] (PMID 23933164)
- [KDM2A protein co-treated with bisphenol A] results in increased acetylation of ESR1 protein (PMID 37315367)
- [KDM2A protein co-treated with bisphenol A] results in increased phosphorylation of and results in decreased methylation of ESR1 protein (PMID 37315367)
- Melatonin inhibits the reaction [bisphenol A promotes the reaction [ESR1 protein binds to POU5F1 promoter]] (PMID 27551335)
- Melatonin inhibits the reaction [bisphenol A promotes the reaction [ESR1 protein binds to TFF1 promoter]] (PMID 27551335)
- Melatonin inhibits the reaction [bisphenol A results in increased expression of ESR1 mRNA] (PMID 27551335)
- Melatonin inhibits the reaction [bisphenol A results in increased expression of ESR1 protein] (PMID 27551335)
- [naringenin co-treated with bisphenol A] results in increased expression of ESR1 mRNA (PMID 36235125)
- [naringenin metabolite co-treated with bisphenol A] results in increased expression of ESR1 mRNA (PMID 36235125)
- NCOA2 protein promotes the reaction [bisphenol A results in increased activity of ESR1 protein] (PMID 16328721)
- Oxygen deficiency promotes the reaction [bisphenol A results in decreased expression of ESR1 mRNA] (PMID 30851587)
- Oxygen deficiency promotes the reaction [bisphenol A results in decreased expression of ESR1 protein] (PMID 30851587)
- Resveratrol inhibits the reaction [bisphenol A results in increased expression of ESR1 mRNA] (PMID 23810794)
- Resveratrol inhibits the reaction [bisphenol A results in increased expression of ESR1 protein] (PMID 23810794)
- Tamoxifen inhibits the reaction [[bisphenol A affects the activity of ESR1 protein] promotes the reaction [LIF protein results in increased activity of STAT3 protein]] (PMID 14975756)
- Tamoxifen inhibits the reaction [bisphenol A results in decreased expression of ESR1 protein] (PMID 31681507)
- Tamoxifen inhibits the reaction [bisphenol A results in increased activity of ESR1 protein] (PMID 16328721, 22403704)
- Tamoxifen promotes the reaction [bisphenol A results in increased activity of ESR1 protein mutant form] (PMID 16328721)
- TGFB3 protein inhibits the reaction [bisphenol A results in increased expression of ESR1 mRNA] (PMID 26224478)
- bisphenol A analog binds to and results in decreased activity of ESR2 protein (PMID 20427257)
- bisphenol A analog binds to and results in increased activity of ESR2 protein (PMID 11335189, 21622942)
- bisphenol A analog inhibits the reaction [Estradiol binds to and results in increased activity of ESR2 protein] (PMID 20427257)
- bisphenol A analog inhibits the reaction [Estradiol results in increased activity of ESR2 protein] (PMID 30582956)
- bisphenol A binds to and results in increased activity of ESR2 protein (PMID 11258963, 12765243, 14709801)
- [bisphenol A co-treated with ESR2 protein] results in increased expression of LTF mRNA (PMID 21783566)
- [bisphenol A co-treated with Genistein] results in increased expression of ESR2 protein (PMID 32963737)
- [bisphenol A co-treated with methylparaben co-treated with perfluorooctanoic acid] results in decreased expression of ESR2 protein (PMID 29846718)
- bisphenol A inhibits the reaction [afimoxifene binds to ESR2 protein] (PMID 34499926)
- bisphenol A inhibits the reaction [Estradiol binds to ESR2 protein] (PMID 10964929, 11258963, 31195007)
- bisphenol A inhibits the reaction [Estradiol results in increased expression of ESR2 protein] (PMID 20836126)
- bisphenol A inhibits the reaction [KAT5 protein results in decreased activity of ESR2 protein] (PMID 23857583)
- bisphenol A inhibits the reaction [naringenin metabolite results in increased expression of ESR2 mRNA] (PMID 36235125)
- bisphenol A inhibits the reaction [naringenin results in increased expression of ESR2 mRNA] (PMID 36235125)
- bisphenol A inhibits the reaction [Vincristine results in decreased expression of ESR2 mRNA] (PMID 35263089)
- bisphenol A inhibits the reaction [Vincristine results in decreased expression of ESR2 protein] (PMID 35263089)
- bisphenol A promotes the reaction [ESR2 protein binds to ESR2 protein] (PMID 36513145, 37696476)
- bisphenol A promotes the reaction [ESR2 protein binds to EZH2 promoter] (PMID 25088689)
- bisphenol A promotes the reaction [ESR2 protein binds to HOTAIR promoter] (PMID 24533973)
- bisphenol A promotes the reaction [ESR2 protein binds to NCOA1 protein] (PMID 10964929)
- bisphenol A promotes the reaction [ESR2 protein binds to NCOA2 protein] (PMID 10964929)
- [bisphenol A promotes the reaction [WDR5 protein binds to TET2 protein]] which binds to ESR2 exon (PMID 33022573)
- [bisphenol A promotes the reaction [WDR5 protein binds to TET2 protein]] which binds to ESR2 promoter (PMID 33022573)
- ESR2 protein promotes the reaction [bisphenol A results in increased expression of HOTAIR mRNA] (PMID 24533973)
- Fulvestrant inhibits the reaction [bisphenol A results in decreased methylation of ESR2 gene] (PMID 34537452)
- Fulvestrant inhibits the reaction [bisphenol A results in increased expression of ESR2 mRNA] (PMID 28882636, 34537452)
- Fulvestrant inhibits the reaction [bisphenol A results in increased expression of ESR2 protein] (PMID 34537452)
- Sodium Hypochlorite inhibits the reaction [bisphenol A binds to ESR2 protein] (PMID 14723943)
- TET2 protein inhibits the reaction [[bisphenol A promotes the reaction [WDR5 protein binds to TET2 protein]] which binds to ESR2 exon] (PMID 33022573)
- TET2 protein inhibits the reaction [[bisphenol A promotes the reaction [WDR5 protein binds to TET2 protein]] which binds to ESR2 promoter] (PMID 33022573)
- TET2 protein inhibits the reaction [bisphenol A results in increased expression of ESR2 protein] (PMID 33022573)
- [Vitamin D co-treated with bisphenol A co-treated with 1-Methyl-3-isobutylxanthine co-treated with Dexamethasone co-treated with INS protein] results in increased expression of ESR2 protein (PMID 33836827)
- WDR5 protein affects the reaction [bisphenol A results in increased expression of ESR2 protein] (PMID 33022573)
- bisphenol A binds to and results in increased activity of ESRRA protein (PMID 35069845)
- bisphenol A inhibits the reaction [Tamoxifen results in increased expression of ESRRA mRNA] (PMID 30467747)
- bisphenol A promotes the reaction [ESRRA protein binds to TGFB1 promoter] (PMID 35069845)
- ESRRA protein promotes the reaction [bisphenol A results in increased expression of TGFB1 protein] (PMID 35069845)
- PPARGC1A protein promotes the reaction [bisphenol A results in increased expression of ESRRA protein] (PMID 35597549)
- [bisphenol A co-treated with Fulvestrant] results in decreased methylation of ESRRB gene (PMID 31601247)
- 2-(2-amino-3-methoxyphenyl)-4H-1-benzopyran-4-one inhibits the reaction [bisphenol A results in increased expression of ESRRG mRNA] (PMID 27038254)
- 2-(2-amino-3-methoxyphenyl)-4H-1-benzopyran-4-one inhibits the reaction [bisphenol A results in increased expression of ESRRG protein] (PMID 26363202, 27038254)
- 2-(4-morpholinyl)-8-phenyl-4H-1-benzopyran-4-one inhibits the reaction [bisphenol A results in increased expression of ESRRG mRNA] (PMID 27038254)
- 2-(4-morpholinyl)-8-phenyl-4H-1-benzopyran-4-one inhibits the reaction [bisphenol A results in increased expression of ESRRG protein] (PMID 27038254)
- 4,4'-bisphenol F inhibits the reaction [bisphenol A binds to ESRRG protein] (PMID 31195007)
- bisphenol A binds to and results in increased activity of ESRRG protein (PMID 20427257, 31127318)
- bisphenol A inhibits the reaction [afimoxifene binds to and results in decreased activity of ESRRG protein] (PMID 18197296, 31127318)
- bisphenol A inhibits the reaction [afimoxifene binds to ESRRG protein] (PMID 17964775)
- bisphenol A inhibits the reaction [afimoxifene inhibits the reaction [ESRRG protein binds to NCOA2 protein]] (PMID 23583298)
- bisphenol A inhibits the reaction [afimoxifene results in decreased activity of ESRRG protein] (PMID 30951782)
- bisphenol A inhibits the reaction [Tamoxifen results in decreased expression of ESRRG mRNA] (PMID 30467747)
- bisphenol A results in increased expression of and affects the localization of ESRRG protein (PMID 26363202)
- bisphenol S inhibits the reaction [bisphenol A binds to ESRRG protein] (PMID 31195007)
- bisphenol Z inhibits the reaction [bisphenol A binds to ESRRG protein] (PMID 31195007)
- daidzein inhibits the reaction [bisphenol A results in increased expression of ESRRG mRNA] (PMID 32963737)
- daidzein inhibits the reaction [bisphenol A results in increased expression of ESRRG protein] (PMID 32963737)
- ESRRG protein affects the reaction [bisphenol A results in increased expression of MMP2 mRNA] (PMID 27038254)
- ESRRG protein affects the reaction [bisphenol A results in increased expression of MMP2 protein] (PMID 27038254)
- ESRRG protein affects the reaction [bisphenol A results in increased expression of MMP9 mRNA] (PMID 27038254)
- ESRRG protein affects the reaction [bisphenol A results in increased expression of MMP9 protein] (PMID 27038254)
- Genistein inhibits the reaction [bisphenol A results in increased expression of ESRRG mRNA] (PMID 32963737)
- Genistein inhibits the reaction [bisphenol A results in increased expression of ESRRG protein] (PMID 32963737)
- [Phenolsulfonphthalein deficiency co-treated with bisphenol A deficiency] inhibits the reaction [ESRRG protein binds to GJA1 protein binds to SNAI1 protein] (PMID 31629898)
- [Phenolsulfonphthalein deficiency co-treated with bisphenol A] inhibits the reaction [ESRRG protein binds to GJA1 protein binds to SNAI1 protein] (PMID 31629898)
- [Phenolsulfonphthalein deficiency co-treated with bisphenol A] results in increased expression of ESRRG protein (PMID 31629898)
- [INS protein co-treated with Dexamethasone co-treated with 1-Methyl-3-isobutylxanthine co-treated with Indomethacin co-treated with bisphenol A] results in decreased expression of ESYT1 mRNA (PMID 28628672)
- [[ginger extract results in increased abundance of Oils, Volatile] which co-treated with bisphenol A] affects the expression of ETFA protein (PMID 33376534)
- [INS protein co-treated with Dexamethasone co-treated with 1-Methyl-3-isobutylxanthine co-treated with Indomethacin co-treated with bisphenol A] results in decreased expression of ETS2 mRNA (PMID 28628672)
- [bisphenol A co-treated with Fulvestrant] results in increased methylation of ETV6 gene (PMID 31601247)
- [INS protein co-treated with Dexamethasone co-treated with 1-Methyl-3-isobutylxanthine co-treated with Indomethacin co-treated with bisphenol A] results in decreased expression of EVA1A mRNA (PMID 28628672)
- [INS protein co-treated with Dexamethasone co-treated with 1-Methyl-3-isobutylxanthine co-treated with Indomethacin co-treated with bisphenol A] results in increased expression of EVI2A mRNA (PMID 28628672)
- [bisphenol A co-treated with Fulvestrant] results in decreased methylation of EVPL gene (PMID 31601247)
- [bisphenol A co-treated with Fulvestrant] results in decreased methylation of EXO1 gene (PMID 31601247)
- [bisphenol A co-treated with Fulvestrant] results in increased methylation of EXO5 gene (PMID 31601247)
- [bisphenol A co-treated with Fulvestrant] results in increased methylation of EXOC2 gene (PMID 31601247)
- [bisphenol A co-treated with Fulvestrant] results in decreased methylation of EXOC3 gene (PMID 31601247)
- [bisphenol A co-treated with Fulvestrant] results in increased methylation of EXOC7 gene (PMID 31601247)
- [INS protein co-treated with Dexamethasone co-treated with 1-Methyl-3-isobutylxanthine co-treated with Indomethacin co-treated with bisphenol A] results in increased expression of EXOC8 mRNA (PMID 28628672)
- [bisphenol A co-treated with Fulvestrant] results in decreased methylation of EXOSC10 gene (PMID 31601247)
- [ginger extract results in increased abundance of Oils, Volatile] inhibits the reaction [bisphenol A results in increased expression of EXTL2 protein] (PMID 33376534)
- [bisphenol A co-treated with Fulvestrant] results in decreased methylation of EYA2 gene (PMID 31601247)
- [INS protein co-treated with Dexamethasone co-treated with 1-Methyl-3-isobutylxanthine co-treated with Indomethacin co-treated with bisphenol A] results in increased expression of EYA3 mRNA (PMID 28628672)
- [bisphenol A co-treated with Fulvestrant] results in increased methylation of EYS gene (PMID 31601247)
- bisphenol A promotes the reaction [KMT2C protein binds to EZH2 promoter] (PMID 25088689)
- bisphenol A promotes the reaction [KMT2D protein binds to EZH2 promoter] (PMID 25088689)
- KMT2C mutant form inhibits the reaction [bisphenol A results in increased expression of EZH2 mRNA] (PMID 25088689)
- KMT2D mutant form inhibits the reaction [bisphenol A results in increased acetylation of EZH2 promoter] (PMID 25088689)
- KMT2D mutant form inhibits the reaction [bisphenol A results in increased expression of EZH2 mRNA] (PMID 25088689)
- KMT2D mutant form inhibits the reaction [bisphenol A results in increased methylation of EZH2 promoter] (PMID 25088689)
- [INS protein co-treated with Dexamethasone co-treated with 1-Methyl-3-isobutylxanthine co-treated with Indomethacin co-treated with bisphenol A] results in increased expression of F11R mRNA (PMID 28628672)
- [bisphenol A co-treated with Fulvestrant] results in decreased methylation of F2 gene (PMID 31601247)
- [bisphenol A co-treated with Fulvestrant] results in decreased methylation of F2RL1 gene (PMID 31601247)
- [ginger extract results in increased abundance of Oils, Volatile] inhibits the reaction [bisphenol A results in increased expression of F5 protein] (PMID 33376534)
- [bisphenol A co-treated with Fulvestrant] results in increased methylation of F8 gene (PMID 31601247)
- [bisphenol A co-treated with Fulvestrant] results in decreased methylation of FAAH2 gene (PMID 31601247)
- [bisphenol A co-treated with bisphenol F co-treated with bisphenol S] results in increased expression of FABP4 mRNA (PMID 35736896)
- [bisphenol A co-treated with bisphenol F co-treated with bisphenol S] results in increased expression of FABP4 protein (PMID 35736896)
- Fulvestrant inhibits the reaction [bisphenol A results in increased expression of FABP4 protein] (PMID 24418828)
- PPARG protein affects the reaction [bisphenol A results in increased expression of FABP4 mRNA] (PMID 31778932)
- [Vitamin D co-treated with bisphenol A co-treated with 1-Methyl-3-isobutylxanthine co-treated with Dexamethasone co-treated with INS protein] results in increased expression of FABP4 protein (PMID 33836827)
- [bisphenol A results in decreased expression of MIR27B] which results in increased expression of FADD mRNA (PMID 30690568)
- [naringenin metabolite co-treated with bisphenol A] results in increased expression of FADD mRNA (PMID 36235125)
- [bisphenol A co-treated with Fulvestrant] results in increased methylation of FADS1 gene (PMID 31601247)
- [bisphenol A co-treated with Fulvestrant] results in increased methylation of FADS3 gene (PMID 31601247)
- [INS protein co-treated with Dexamethasone co-treated with 1-Methyl-3-isobutylxanthine co-treated with Indomethacin co-treated with bisphenol A] results in decreased expression of FAH mRNA (PMID 28628672)
- [bisphenol A co-treated with Fulvestrant] results in decreased methylation of FAM107A gene (PMID 31601247)
- [bisphenol A co-treated with Fulvestrant] results in decreased methylation of FAM107B gene (PMID 31601247)
- [bisphenol A co-treated with Fulvestrant] results in decreased methylation of FAM110D gene (PMID 31601247)
- [INS protein co-treated with Dexamethasone co-treated with 1-Methyl-3-isobutylxanthine co-treated with Indomethacin co-treated with bisphenol A] results in decreased expression of FAM120A mRNA (PMID 28628672)
- [bisphenol A co-treated with Fulvestrant] results in increased methylation of FAM178B gene (PMID 31601247)
- [bisphenol A co-treated with Fulvestrant] results in decreased methylation of FAM184B gene (PMID 31601247)
- [bisphenol A co-treated with Fulvestrant] results in increased methylation of FAM193B gene (PMID 31601247)
- [INS protein co-treated with Dexamethasone co-treated with 1-Methyl-3-isobutylxanthine co-treated with Indomethacin co-treated with bisphenol A] results in increased expression of FAM199X mRNA (PMID 28628672)
- [INS protein co-treated with Dexamethasone co-treated with 1-Methyl-3-isobutylxanthine co-treated with Indomethacin co-treated with bisphenol A] results in increased expression of FAM210B mRNA (PMID 28628672)
- [INS protein co-treated with Dexamethasone co-treated with 1-Methyl-3-isobutylxanthine co-treated with Indomethacin co-treated with bisphenol A] results in increased expression of FAM241A mRNA (PMID 28628672)
- [INS protein co-treated with Dexamethasone co-treated with 1-Methyl-3-isobutylxanthine co-treated with Indomethacin co-treated with bisphenol A] results in increased expression of FAM50B mRNA (PMID 28628672)
- [bisphenol A co-treated with Fulvestrant] results in decreased methylation of FAM78A gene (PMID 31601247)
- [bisphenol A co-treated with Fulvestrant] results in decreased methylation of FAM78B gene (PMID 31601247)
- [bisphenol A co-treated with Fulvestrant] results in increased methylation of FAM81A gene (PMID 31601247)
- [bisphenol A co-treated with Fulvestrant] results in decreased methylation of FAM83A gene (PMID 31601247)
- [INS protein co-treated with Dexamethasone co-treated with 1-Methyl-3-isobutylxanthine co-treated with Indomethacin co-treated with bisphenol A] results in increased expression of FAM83H mRNA (PMID 28628672)
- [bisphenol A co-treated with Fulvestrant] results in decreased methylation of FAM86EP gene (PMID 31601247)
- [bisphenol A co-treated with Fulvestrant] results in increased methylation of FAP gene (PMID 31601247)
- [INS protein co-treated with Dexamethasone co-treated with 1-Methyl-3-isobutylxanthine co-treated with Indomethacin co-treated with bisphenol A] results in decreased expression of FAP mRNA (PMID 28628672)
- [INS protein co-treated with Dexamethasone co-treated with 1-Methyl-3-isobutylxanthine co-treated with Indomethacin co-treated with bisphenol A] results in decreased expression of FAR2 mRNA (PMID 28628672)
- [bisphenol A co-treated with Fulvestrant] results in increased methylation of FARP1 gene (PMID 31601247)
- [bisphenol A co-treated with Fulvestrant] results in increased methylation of FARP2 gene (PMID 31601247)
- [bisphenol A co-treated with Fulvestrant] results in decreased methylation of FARS2 gene (PMID 31601247)
- [naringenin co-treated with bisphenol A] results in increased expression of FAS mRNA (PMID 36235125)
- [naringenin metabolite co-treated with bisphenol A] results in increased expression of FAS mRNA (PMID 36235125)
- [bisphenol A co-treated with Quercetin metabolite] results in increased expression of FASLG mRNA (PMID 36982678)
- [bisphenol A co-treated with Quercetin] results in increased expression of FASLG mRNA (PMID 36982678)
- [naringenin co-treated with bisphenol A] results in increased expression of FASLG mRNA (PMID 36235125)
- [naringenin metabolite co-treated with bisphenol A] results in increased expression of FASLG mRNA (PMID 36235125)
- 4-phenylbutyric acid inhibits the reaction [bisphenol A results in increased expression of FASN mRNA] (PMID 36670177)
- [bisphenol A co-treated with Fulvestrant] results in increased methylation of FASN gene (PMID 31601247)
- MIR192 mRNA inhibits the reaction [bisphenol A results in increased expression of FASN mRNA] (PMID 28483554)
- N-piperidinyl-(8-chloro-1-(2,4-dichlorophenyl)-1,4,5,6-tetrahydrobenzo(6,7)cyclohepta(1,2-c)pyrazole-3-carboxamide) inhibits the reaction [bisphenol A results in increased expression of FASN mRNA] (PMID 27014939)
- SREBF1 protein affects the reaction [bisphenol A results in increased expression of FASN mRNA] (PMID 28483554)
- sulforaphane inhibits the reaction [bisphenol A results in increased expression of FASN mRNA] (PMID 36670177)
- [Vitamin D co-treated with bisphenol A co-treated with 1-Methyl-3-isobutylxanthine co-treated with Dexamethasone co-treated with INS protein] affects the expression of FASN mRNA (PMID 33836827)
- [INS protein co-treated with Dexamethasone co-treated with 1-Methyl-3-isobutylxanthine co-treated with Indomethacin co-treated with bisphenol A] results in decreased expression of FASTKD2 mRNA (PMID 28628672)
- [bisphenol A co-treated with Fulvestrant] results in increased methylation of FAT1 gene (PMID 31601247)
- [INS protein co-treated with Dexamethasone co-treated with 1-Methyl-3-isobutylxanthine co-treated with Indomethacin co-treated with bisphenol A] results in decreased expression of FAT1 mRNA (PMID 28628672)
- [bisphenol A co-treated with Fulvestrant] results in decreased methylation of FAT2 gene (PMID 31601247)
- [INS protein co-treated with Dexamethasone co-treated with 1-Methyl-3-isobutylxanthine co-treated with Indomethacin co-treated with bisphenol A] results in increased expression of FAXDC2 mRNA (PMID 28628672)
- [bisphenol A co-treated with Fulvestrant] results in increased methylation of FBLN1 gene (PMID 31601247)
